glutinol synthase
KEGG ortholog K21941
Symbol: GLS
EC: 5.4.99.49

Functional classification:
* KEGG Orthology (KO) > Not Included in Pathway or Brite > Unclassified: metabolism > Enzymes with EC numbers
* Enzymes > 5. Isomerases > 5.4  Intramolecular transferases > 5.4.99  Transferring other groups > 5.4.99.49  glutinol synthase

References:
* Wang Z et al. Cloning and characterization of oxidosqualene cyclases from Kalanchoe daigremontiana: enzymes catalyzing up to 10 rearrangement steps yielding friedelin and other triterpenoids. J Biol Chem 285:29703-12 (2010) PMID:20610397
